Alanine Aspartate and Asparagine Metabolism in an organism that the file does not name
Subsystem of OptFlux repository model iAK692, a genome-scale metabolic model of an organism that the file does not name. It holds 8 reactions and 18 genes.

- protein-L-cysteine + L-cysteine -> L-alanine + protein-S-sulfanylcysteine in the cytosol. SP0077 (EC 2.8.1.7), encoded by SPLC1_S208880 or SPLC1_S030940 or SPLC1_S205650 or SPLC1_S208850 or SPLC1_S533310 or SPLC1_S204600.
- L-alanine <-> D-alanine in the cytosol. SP0071 (EC 5.1.1.1), encoded by SPLC1_S081950.
- NAD+ + H2O + L-alanine -> NH4+ + NADH + pyruvate in the cytosol. SP0076 (EC 1.4.1.1), encoded by SPLC1_S530420.
- pyruvate + L-valine -> L-alanine in the cytosol. SP0070 (EC 2.6.1.66), encoded by SPLC1_S208050.
- L-aspartate + alpha-ketoglutarate <-> L-glutamate + oxaloacetate in the cytosol. SP0072 (EC 2.6.1.1), encoded by SPLC1_S270610 or SPLC1_S550190 or SPLC1_S530150 or SPLC1_S010340 or SPLC1_S080970.
- L-glutamine + L-aspartate + ATP + H2O -> L-glutamate + L-asparagine + diphosphate + AMP + H+ in the cytosol. SP0073 (EC 6.3.5.4), encoded by SPLC1_S130940 or SPLC1_S090270.
- L-asparagine + H2O -> NH4+ + L-aspartate in the cytosol. SP0074 (EC 3.5.1.1), encoded by SPLC1_S205080.
- L-aspartate + H+ -> beta-alanine + CO2 in the cytosol. SP0075 (EC 4.1.1.11), encoded by SPLC1_S543360.

Genes: SPLC1_S208050, SPLC1_S081950, SPLC1_S270610, SPLC1_S550190, SPLC1_S530150, SPLC1_S010340, SPLC1_S080970, SPLC1_S130940, SPLC1_S090270, SPLC1_S205080, SPLC1_S543360, SPLC1_S530420, SPLC1_S208880, SPLC1_S030940, SPLC1_S205650, SPLC1_S208850, SPLC1_S533310, SPLC1_S204600